Caption: The proposed biosynthetic pathway for ginsenoside production in engineered yeasts. (A) Key enzymes and intermediates involved in ginsenoside biosynthesis. Enzymes: bAS, β-amyrin synthase; CPR, cytochrome P450 reductase; CS, cycloartenol synthase; DDS, dammarenediol-II synthase; ERG10, acetyl-CoA C-acetyltransferase; ERG13, HMG-CoA synthase; ERG12, mevalonate kinase; ERG8, phosphomevalonate kinase; ERG19, diphosphomevalonate; ERG20, farnesyl diphosphate synthase; ERG9, squalene synthase; ERG1, squalene epoxidase; ERG7, lanosterol synthase; HMGR, 3-hydroxy-3-methylglutaryl-CoA reductase; IDI, isopentenyl diphosphate-isomerase; IspD, 2-C-methyl-D-erythritol 4-phosphate cytidylyltransferase; OSCs, oxidosqualene cyclases; OAS, oleanolic acid synthase; PPDS, protopanaxadiol synthase; and PPTS, protopanaxatriol synthase. Intermediates: CDP-ME, 4-Diphosphocytidyl-2-C-methylerythritol; DM, dammarenediol-II; DMAPP, dimethylallyl pyrophosphate; DXP, 1-deoxy-D-xylulose 5-phosphate; FPP, farnesyl diphosphate; GAP, D-glyceraldehyde 3-phosphate; HMBPP, (E)-4-Hydroxy-3-methyl-but-2-enyl pyrophosphate; HMG-CoA, 3-hydroxy-3-methylglutaryl coenzyme A; MEP, 2-C-Methyl-D-erythritol-4-phosphate; MVA, mevalonate; MVAP, mevalonate 5-phosphate; MVAPP, mevalonate 5-pyrophosphate; IPP, isopentenyl pyrophosphate; OA, oleanolic acid; PPD, protopanaxadiol; PPT, protopanaxatriol; PYR, pyruvate. (B) Phylogenetic analysis of the present UGTs in the biosynthetic pathway. The non-rooted phylogenetic tree was constructed using the neighbor-joining method using MEGA X software. GeneBank accession numbers are for P. ginseng UGTPg100 (AKQ76388), UGTPg1 (AIE12479), UGTPg101 (AKQ76389), UGTPg29 (AKA44579), UGTPg74AE2 (AGR44631), UGTPg45 (AKA44586), and B. subtilis YjiC (NP_389104), UGT109A1 (ASY97769).
Paper: Recent Advances in the Metabolic Engineering of Yeasts for Ginsenoside Biosynthesis. Luan Luong Chu, et al. Front Bioeng Biotechnol. 2020;8:139. PMC7052115, F2
Pathway figure: Proposed biosynthetic pathway for ginsenoside production in engineered yeasts
